Data on one enzyme class from the literature (BRENDA)
Reaction: 5,6-dihydrouracil16 in tRNA + NAD(P)+ = uracil16 in tRNA + NAD(P)H + H+

Xing, F.; Hiley, S.L.; Hughes, T.R.; Phizicky, E.M. The specificities of four yeast dihydrouridine synthases for cytoplasmic tRNAs (2004), J. Biol. Chem., 279, 17850-17860.
Organisms: Saccharomyces cerevisiae
Reaction and mechanism: 5,6-dihydrouracil16 in tRNA + NAD(P)+ = uracil16 in tRNA + NAD(P)H + H+ ((1)); 5,6-dihydrouracil17 in tRNA + NAD(P)+ = uracil17 in tRNA + NAD(P)H + H+ ((2))
Natural substrates and products: uracil16 in tRNA + NAD(P)H + H+ -> 5,6-dihydrouracil16 in tRNA + NAD(P)+ (the enzyme specifically modifies uracil16 and uracil17 in tRNA, e.g. tRNAPhe and tRNATyr); uracil17 in tRNA + NAD(P)H + H+ -> 5,6-dihydrouracil17 in tRNA + NAD(P)+ (the enzyme specifically modifies uracil16 and uracil17 in tRNA, e.g. tRNAPhe and tRNATyr)
Substrates and products: uracil16 in tRNA + NAD(P)H + H+ -> 5,6-dihydrouracil16 in tRNA + NAD(P)+ (e.g. tRNAPhe and tRNATyr); uracil17 in tRNA + NAD(P)H + H+ -> 5,6-dihydrouracil17 in tRNA + NAD(P)+ (e.g. tRNAPhe and tRNATyr)
Function: malfunction (tRNAPhe from dus1-DELTA strain has little detectable dihydrouridine compared to tRNAPhe from wild-type. tRNAPhe contains dihydrouridine at position 16 and 17); physiological function (formation of dihydrouridine in yeast cytoplasmic tRNAs is carried out by a family of four dihydrouridine synthases (Dus1p, Dus2p, Dus3p, and Dus4p), each acting at specific positions in tRNAs. Dus1p modifies U16 and U17, Dus2p modifies U20, Dus3p modifies U47, and Dus4p modifies U20a and U20b. These four proteins are responsible for all dihydrouridine modification of cytoplasmic tRNAs in yeast)

Xing, F.; Martzen, M.R.; Phizicky, E.M. A conserved family of Saccharomyces cerevisiae synthases effects dihydrouridine modification of tRNA (2002), RNA, 8, 370-381.
Organisms: Saccharomyces cerevisiae
Natural substrates and products: uracil17 in tRNA + NAD(P)H + H+ -> 5,6-dihydrouracil17 in tRNA + NAD(P)+
Substrates and products: uracil17 in pre-tRNAPhe + NAD(P)H + H+ -> 5,6-dihydrouracil17 in pre-tRNAPhe + NAD(P)+
Cofactors: FAD (stimulates activity 25fold)
Function: malfunction (yeast extract from a dus1-DELTA strain is completely defective in modification of yeast pre-tRNAPhe)
pH optimum: 8 (assay at)
Temperature optimum: 30 °C (assay at)
Cloning: expression in Escherichia coli
Purification: recombinant enzyme

Enzyme: EC 1.3.1.88: tRNA-dihydrouridine16/17 synthase [NAD(P)+].
Class: Oxidoreductases > Acting on the CH-CH group of donors > With NAD+ or NADP+ as acceptor
Synonyms: Dus1p, tRNA-dihydrouridine synthase 1
Xing 2004, Protein: DUS1 (P53759)
Xing 2004, Names used: Dus1p; tRNA-dihydrouridine synthase 1
Xing 2002, Protein: DUS1 (P53759)
Xing 2002, Names used: Dus1p; tRNA-dihydrouridine synthase 1